Ortholog: F-type H+-transporting ATPase subunit c
KEGG ortholog K02110
Symbol: ATPF0C, atpE

Pathways
  Oxidative phosphorylation (map00190)
  Photosynthesis (map00195)
  Metabolic pathways (map01100)

Modules
  F-type ATPase, prokaryotes and chloroplasts (M00157)

Functional classification
  KEGG Orthology (KO) > Brite Hierarchies > Protein families: metabolism > Photosynthesis proteins
  Photosynthesis proteins > Photosystem and electron transport system > F-type ATPase [OT]

Genes in model organisms
  Arabidopsis thaliana (thale cress): atpH
  Escherichia coli K-12 MG1655: atpE
  Bacillus subtilis subsp. subtilis 168: atpE
  Oryza sativa japonica (Japanese rice): atpH
  Mycobacterium tuberculosis H37Rv: atpE
  Pseudomonas aeruginosa PAO1: atpE
  Synechocystis sp. PCC 6803: atpH

Cross-references
  COG: COG0636
  TC: 3.A.2.1

References
  Kanazawa H et al. Nucleotide sequence of genes coding for dicyclohexylcarbodiimide-binding protein and the alpha subunit of proton-translocating ATPase of Escherichia coli. Biochem Biophys Res Commun 100:219-25 (1981) PMID:6266400
